Organism: Trichlorobacter lovleyi (strain ATCC BAA-1151 / DSM 17278 / SZ) (Geobacter lovleyi)

Sub-pathway: AMP from IMP
Step 1 of 2: Adenylosuccinate synthetase, gene purA (Glov_3251), UniProt B3EAS4, EC 6.3.4.4
  IMP + L-aspartate + GTP = N(6)-(1,2-dicarboxyethyl)-AMP + GDP + phosphate + 2 H(+) [RHEA:15753]
  Cofactors: Mg(2+)
  Location: Cytoplasm
  Function: Plays an important role in the de novo pathway of purine nucleotide biosynthesis. Catalyzes the first committed step in the biosynthesis of AMP from IMP.
  Evidence for the pathway: by sequence model

Pathway: AMP biosynthesis via de novo pathway (purine metabolism) in Trichlorobacter lovleyi (strain ATCC BAA-1151 / DSM 17278 / SZ) (Geobacter lovleyi).
